Caption: Metabolic pathway of prenylated flavonoids in plants. The dashed red boxes show the prenylation sites related to MVA and MEP pathways. MVA pathway: Acetyl-CoA, thiolase, acetoacetyl-CoA, HMG-CoA synthase (HMGS), 3-hydroxy-3-methyl-glutaryl-CoA (HMG-CoA), HMG-CoA reductase (HMGR), mevalonic acid (MVA), mevalonic acid 5-kinase (MK); mevalonic acid phosphate (MVP), mevalonic acid phosphate 5-kinase (MPK); mevalonic acid 5-diphosphate (MVPP), mevalonic acid diphosphate decarboxylase (MVD); isopentenyl diphosphate (IPP), isopentenyl diphosphate isomerase (IDI), dimethylallyl diphosphate (DMAPP). MEP pathway: Piruvate + Glyceraldehyde-3-phosphate, 1-Deoxy-D-xylulose-5-phosphate synthase (DXS), 1-Deoxy-D-xylulose-5-phosphate (DXP), 1-Deoxy-D-xylulose-5-phosphate reductoisomerase (DXR), 2C-Methyl-D-erythritol-4-phosphate (MEP), MEP cytidyl transferase (MCT), 4-(Cytidine 5′-diphospho)-2C-methyl-D-erythritol (CDP-ME), Cytidyl MEP kinase (CMK), 4-(Cytidine 5′-diphospho)-2C-methyl-D-erythritol-2-phosphate (CDP-MEP), MEP-2,4-cyclodiphosphate synthase (MDS), 2C-methyl-D-erythritol-2,4-cyclodiphosphate (MEcPP), (E)-4-Hydroxy-3-methylbut-2-enyl diphosphate synthase (HDS), (E)-4-Hydroxy-3-methylbut-2-enyl diphosphate (HMBPP), (E)-4-Hydroxy-3-methylbut-2-enyl diphosphate reductase (HDR), isopentenyl diphosphate (IPP), Dimethylallyl diphosphate (DMAPP), Isopentenyl diphosphate isomerase (IDI). Next, endogenous FPP synthase converts DMAPP and IPP into more extended prenyl donors, such as geranyl diphosphate and farnesyl diphosphate. Additionally, flavonoid prenyltransferase enzymes (SfN8DT-1, SfG68DT, LaPT1) can produce diverse prenylated flavonoids by condensation with prenyl donors. This is the most crucial stage in PF compound production in plants
Paper: Therapeutic Potential of Prenylated Flavonoids of the Fabaceae Family in Medicinal Chemistry: An Updated Review. Jaime Morante-Carriel, et al. Int J Mol Sci. 2024 Dec;25(23). PMC11641585, F2
Pathway figure: Metabolic pathway of prenylated flavonoids in plants
